Inhibition, Mitochondrial complex III leads to Increase, Mitochondrial dysfunction
Key event relationship 3637, AOP-Wiki
Upstream event: Inhibition, Mitochondrial complex III
Downstream event: Increase, Mitochondrial dysfunction

Taxa (evidence): human (high), rat (high), mice (high), Dictyostelium discoideum (high), Honey bee (high), earthworms (high), zebrafish (high)
Life stages: All life stages (high)
Sex: Male (high), Female (high)

Part of:
- Inhibition of the mitochondrial complex III of nigro-striatal neurons leads to parkinsonian motor deficits (AOP 587)

Description:
Mitochondrial complex III, also known as ubiquinol-cytochrome c reductase complex or cytochrome bc1 complex, is an essential component of the electron transport chain (ETC). It couples i) the transfer of electrons from reduced coenzyme Q (ubiquinol) to cytochrome c to ii) the pumping of protons from the mitochondrial matrix to the intermembrane space, thus contributing to the proton gradient. In turn, the proton gradient across the inner mitochondrial membrane drives ATP production through ATP synthase (complex V) (Crofts, 2004; Crofts, 2021). Reduced activity of complex III is casually and directly linked to impairment of mitochondrial functions such as, oxidative phosphorylation (i.e. ATP synthesis coupled to respiration), alteration of the mitochondrial membrane potential, generation of reactive oxygen species, alteration of metabolic pathways linked to ETC, e.g. Krebs cycle (Rugolo et al, 2021).

Evidence collection:
The implementation of AOP3 is based on a negotiated procedure with EFSA (reference NP/EFSA/PREV/2024/02). This procedure is intended to update AOP3 by adding more evidence to the AOP Wiki, considering the contribution of mitochondrial complex III inhibition to degeneration of dopaminergic neurons and occurrence of parkinsonian motor deficits. The starting conceptual model for this project is based on the key scientific sources, including EFSA (2017), Delp et al. (2019 and 2021), Van der Stel et al. (2020 and 2022), ENV/JM/MONO(2020)22. These publications provided the initial basis for this project and contributed to the Empirical Evidence.
Additional literature was identified through a structured, non-systematic search using a stressor-based search strategy as described in the “AOP development strategy” section.
The relationship between inhibition or deficiency of CIII and mitochondrial dysfunction is a well-established KER. Thus, evidence to support biological plausibility was retrieved from seminal publications recommended by domain experts and supplemented by expert knowledge.

Weight of evidence:
The weight of evidence supporting the relationship between inhibition or deficiency of CIII and mitochondrial dysfunction is strong. The mechanisms behind this KER have been elucidated by using chemical (Georgakopoulos et al, 2017) and genetic approaches (Čunátová & Fernández-Vizarra, 2024)

Biological plausibility:
There is strong biological plausibility that inhibiting cIII activity triggers mitochondrial dysfunction. Inhibition or deficiency of CIII function may lead to (Rugolo et al, 2021):
- Decreased proton gradient, which affects membrane potential and ATP production by the ATP synthase. At the cellular level, reduced ATP production by mitochondria due to CIII inhibition or deficiency may be partially compensated by other means, i.e. increasing glycolysis.
- Inhibition of electron flow from CI and CII to ubiquinone, resulting in compromised NADH reoxidation at CI and inhibition of the TCA cycle. Inhibition of TCA may dampen anaplerosis. Reduced regeneration of NAD+ would affect many NAD+-dependent processes, such as redox reactions, protein ADP-ribosylation, and sirtuin-mediated protein deacetylation.
- Increased or decreased production of reactive oxygen species (ROS) via electron leak or reverse electron transfer due to an overreduced CoQ pool, which may cause oxidative damage to the electron transport system and other factors (proteins, lipids, nucleic acids), or alter cellular redox balance and compromise ROS signaling, respectively. Altered ROS production may be compensated by modulating multiple cellular ROS detoxification and defense mechanisms (see “Known modulating factors” section).
Human mutations and proof of concept in cellular and animal models.
The biological plausibility that inhibition of CIII leads to mitochondrial dysfunction can also be inferred from the severe phenotype associated with genetic alterations compromising complex III functionality. Diseases caused by mutations in genes encoding CIII subunits or its assembly factors are collectively called CIII deficiencies. Mutations at CIII subunits are very rare and associated with severe phenotypes (Banerjee et al., 2022). For example, a two-exon deletion in the human UQCRH gene (Ubiquinol-Cytochrome C Reductase Hinge Protein) has been identified as the cause of a rare familial mitochondrial disorder (Vidali et al., 2021). Although this gene is widely expressed in different tissue of a given organism, its function seems to be particularly important for organs with high-energy metabolism. Deletion of the corresponding gene in the mouse (Uqcrh-KO) resulted in striking biochemical and clinical similarities including impairment of CIII, failure to thrive, elevated blood glucose levels, and early death (Vidali et al., 2021). The following table provides examples of mutations that have been described in PD patients or that lead to motor impairment. Further details, including any uncertainties and inconsistencies, can be found in the overall assessment of AOP 587.
Mutation | Protein/function | Impact | Reference
Loss of function in Ttc19* | TTC19 is involved in the removal of N-terminal proteolytic fragments of the Rieske protein. It allows the physiological turnover of the Rieske protein and the preservation of complex III function. | Decreased cIII activity and increased ROS production in brain, liver and skeletal muscle from Ttc19 -/- mice (3 and 6 months of age). | Bottani et al. 2017
Four-base-pair deletion in the mitochondrial gene that encodes cytochrome b described in patients with early-onset parkinsonism | electron transport | High levels of this mutation in a cell line homoplastic for the patient’s wild-type mtDNA were associated with a marked defect in the assembly and function of complex III with the Rieske protein and subunit VI, reduced UQCRC1 levels and increased ROS formation | De Coo et al., 1999 Rana et al., 2000
UQCRC1° p.Tyr314ser or p.lle311Leu coding substitutions, low frequency mutation co-segregate with autosomal dominant Parkinsonism and neuropathy | Subunit required for oxidative phosphorylation and ATP production | mutant UQCRC1 knock-in SH-SY5Y cell lines show reduced oxygen consumption of cIII activity (no effect cI, cII or cIV activity) and ATP production, and increased ROS production | Lin et al. 2020
*TTC19: tetra-tricopep-repeat domain 19
° UQCRC1: ubiquinol-cytochrome c reductase core protein 1

Empirical evidence:
The empirical evidence is based on Delp 2019, Delp 2021, Bennekou (2020), van der Stel, W. (2021) and Van der Stel et al., 2022.
Data were retrieved from assays measuring endpoint(s) relevant for AOP3 in relevant cell types.
KE1542Complex III inhibition.
Assays
For KE1542, only two assays were employed in the abovementioned publications, both using the Seahorse technology.
• The “LUHMES MitoComplexes” assay (Delp 2019, Delp 2021) used proliferating LUHMES cells.
• The “HepG2 MitoComplexes” assay (van der Stel 2020) uses HepG2 cells.
In both assays, the cells are permeabilized and treated acutely with the test chemical. Oxygen consumption rate (OCR) is then measured under different conditions of active or blocked mitochondrial complexes. Of note, the two assays are setup slightly differently, so that in the LUHMES assay activity on c1 – c4 can be distinguished separately, while in the HepG2 assay, activity on c2 and c3 is measured concurrently.
Cell Models
Despite HepG2 being a hepatic cell line, the assay was included in the evaluation. It was assumed that because the exposure is acute, in permeabilized cells, that the test chemical would have immediate access to the mitochondria. Other mechanisms such as transport into the cells or an indirect effect via other signaling pathways were considered negligible under these assay conditions.
Effect thresholds
The “LUHMES MitoComplexes” assay has an established prediction model (Delp 2019); a chemical is considered active, if OCR is reduced by more than 25% compared to the solvent control.
For the “HepG2 MitoComplexes”, no prediction model has been established. But van der Stel 2020 reported EC50 values, which was used also in the current evaluation.
Table 2. KE1542: criteria for data analysis
LUHMES | HepG2 | Conclusion
Active* on complex cIII | Active* on complex cIII | strong evidence for KE1542
Active* on complex cIII | not measured | evidence for KE1542, with uncertainty.
Active* on complex cIII | inactive or active* on complex other than cIII | evidence for KE1542, with uncertainty. Unless a rationale why there is cell-type specific effects exist
Inactive* | Active* on complex cIII | Additional evidence needed (update according to OC/EFSA/PREV/2023/01#)
Inactive* | not measured | Excluded from the analysis
not measured | Active* on complex cIII | low evidence for KE1542. Additional evidence needed (update according to OC/EFSA/PREV/2023/01#)
not measured | Inactive* | Excluded from the analysis
*based on Effect threshold, # Environmental Neurotoxicants – Advancing Understanding on the Impact of Chemical Exposure on Brain Health and Disease: Parkinsonian NeurodegenerationRapid Assessment using NAMs (PANDORA)
KE177 Mitochondrial dysfunction
Assays
The following assay endpoints were included:
1. Oxygen consumption rate (in intact cells). This was considered the most reliable method to measure a direct effect on mitochondrial respiration.
2. Image-based measurement of mitochondrial membrane potential (MMP). These methods use dyes such as TMRE or rhodamine123.
3. Measurement of ATP levels. This was considered a more indirect measurement of mitochondrial function, as many cell types can generate ATP via glycolysis, which is independent of mitochondrial function.
The following assay endpoints were deemed not suitable for KE177:
• Resazurin: Indirect measure for KE177, the bioreduction of the dye depends on different sources among which mitochondria
• Lactate dehydrogenase release: Indirect measure for KE177, linked to cell viability
• Extracellular acidification rate: acidification/elevation of glycolysis can also be the consequence of an elevated energy demand that can no longer be met by mitochondria. Under these conditions, an elevation of acidification does not correlate with dysfunction of mitochondria
Cell Models
Only neuronal cell models were considered, which included the LUHMES and the SH-SY5Y cells, as relevant for AOP3.
Stressors identification.
Chemicals listed in EFSA 2017, Delp 2019 and Delp 2021 were considered for inclusion. In these publications, 46 of 61 chemicals were referred to or measured to be a MRC inhibitor. For these chemicals data were extracted from Delp et al. (2019, 2021), Bennekou- ENV/JM/MONO(2020)23, van Der Stel et al. (2020), Tebby et al. (2022). Data were carefully evaluated by subject-experts to determine whether the chemical affects KE1542, KE177, according to the criteria described in the previous section, and KE890. 4 cIII inhibitors with evidence of interference with KE1542, KE177 and KE890 were included as stressors (Table 3) in the assessment and subsequently described. An overview of these data across AOPs and KEs, summarising the percentage effect on each KE, is presented in the “Evidence assessment” and "Quantitative understanding" sections of AOP 587 (cIII inhibitors).
Table 3. cIII inhibitors
| KE1542 | KE177 | KE890 | Conclusion
Antimycin A | Yes | Yes | Yes | Included
Azoxystrobin | Yes | Yes | Borderline | Included
Picoxystrobin | Yes | Yes | Yes | Included
Pyraclostrobin | Yes | Yes | Yes | Included
Antimycin A
KE1542: Three studies conducted in two cell lines (HepG2, LUHMES) measured inhibition of c3 immediately after treatment of cells with antimycin A. Antimycin A was tested in proliferating LUHMES cells at a single concentration of 50 µM (Delp 2019, 2021). In HepG2 cells, antimycin was tested in a range of concentrations, with an EC50 of 0,019 µM (van der Stel 2020). Of note, all experiments were conducted in permeabilized cells.
KE177: In intact LUHMES cells, 50 µM antimycin A lead to an immediate reduction in OCR by about 50% (relative to the solvent control) (Delp 2021, Bennekou 2020), whereby the number of independent biological replicates in each study was unclear. After 24 h of exposure, ATP content was affected at 25 µM in differentiating LUHMES (Day of Differentiation: DoD3) (Delp 2021). Differentiated SH-SY5Y cells were sensitive to antimycin A as measured by the mitochondrial membrane potential via rhodamine123 starting from 0,063 µM when treated for 24 h (Delp 2021, Bennekou 2020). ATP levels were decreased at 1 µM when cells were treated for 120 h (Bennekou 2020).
Additional studies retrieved from the literature search reported the activation of the KER3637 in synaptosomes obtained from brain of female Wistar rats. The inhibition of complex III activity by over than 70% with antimycin A 20 nM was necessary to induce a change in MMP within minutes (Killbride et al. 2021)
Data from different laboratories using SHSY5Y cells demonstrate concordance, exhibiting an impact on the KER between 50 and 80 nM according to the endpoint measured after an exposure of 24h (Bennekou et al 2020; Delp 2021; Bir et al. 2014).
KE | cell type | assay | exposure | effect level | effect conc | reference | notes
KE 1542 | LUHMES (proliferating) | Mito Complexes, inhibition of c1-c3 | immediate | 25% | 50 µM (single conc) | Delp_2019, Figure 7 + Suppl. Item 5 | 1
KE 1542 | LUHMES (proliferating) | Mito Complexes, inhibition of c1-c3 | immediate | 25% | 50 µM (single conc) | Delp_2021, Figure S8 | 1
KE 1542 | HepG2 | Mito Complexes, inhibition of c1-c3 | immediate | EC50 | 0,019 µM | van der Stel 2020, Figure 4 + Table 2 | 1
KE 177 | LUHMES DoD3 | MitoStress OCR | immediate | 25% | 50 µM (single conc) | Delp_2021, Figure 8ABC | 2
KE 177 | LUHMES DoD3 | MitoStress OCR | immediate | 25% | 50 µM (single conc) | ENV/JM/MONO(2020)23 Bennekou, Fig 5.4 / Annex 1.2 | 3
KE 177 | LUHMES DoD3 | ATP content | DoD2 – DoD3 (24h) | EC25 | 25 µM | Delp_2021, Fig S7 + Figure 4 |
KE 177 | SH-SY5Y DoD7 | MMP (rhodamine123) | DoD6 – DoD7 (24 h) | EC25 EC50 | 0,063 µM 0,079 µM | Delp_2021, Figure 7 ENV/JM/MONO(2020)23 Bennekou Fig 5.6 / Annex 1.6 |
KE 177 | SH-SY5Y DoD8 | ATP content | DoD3+DoD6 until DoD8 (120 h) | EC50 | 1 µM | Bennekou, Fig 5.11 / Annex 1.14 |
Additional literature data
KE 1542 | SynaptosomeFemale Wistar rat | Oxydation of decylubiquinone | 7-8 min | 80% | 20 nM | Killbride et al. 2021 doi: 10.1007/s11064-020-02990-8 | n=9
KE 177 | SH-SY5Y DoD na | MMP (JC1) Sodium pyruvate | 24h | 30% | 50 nM | Bir et al. 2014 doi: 10.1111/jnc.12966 Fig. 7.a | n=6
KE 177 | SH-SY5Y DoD na | ATP content Sodium pyruvate | 24h | 35% | 50 nM | Bir et al. 2014 doi: 10.1111/jnc.12966 Fig. 7.a | n=6
KE 177 | SynaptosomeFemale Wistar rat | MMP (JC1) | 10 min | 60% | 20 nM | Killbride et al. 2021 doi: 10.1007/s11064-020-02990-8 | n=9
1Permeabilized cells.
2Only n=2
3No indication on the number of biological replicates.
Azoxystrobin
KE1542: Three studies conducted in two cell lines (HepG2, LUHMES) measured inhibition of c3 immediately after treatment of cells with azoxystrobin. Effective concentrations were in the range of 17 – 50 µM. Of note, these experiments were conducted in permeabilized cells.
KE177: In intact LUHMES cells, 50 µM azoxystrobin lead to an immediate reduction in OCR by about 50% (relative to the solvent control) (Delp 2021, Bennekou 2020), whereby the number of independent biological replicates in each study was unclear. However, 50 µM azoxystrobin did not affect ATP content after 24 h of treatment (Delp 2021). In differentiated SH-SY5Y cells, treatment with azoxystrobin impacted the mitochondrial potential, as measured with the rhodamine123 dye (EC25 = 3 µM) (Delp 2021, Bennokou 2020 ). When exposed for 120 h, ATP levels were decreased by about 50% at 10 µM (Bennekou 2020).
KE | cell type | assay | exposure | effect level | effect conc | reference | notes
KE 1542 | LUHMES (proliferating) | Mito Complexes, inhibition of c1-c3 | immediate | 25% | 50 µM (single conc) | Delp_2019, Suppl. Item 5 | 1
KE 1542 | LUHMES (proliferating) | Mito Complexes, inhibition of c1-c3 | immediate | 25% | 50 µM (single conc) | Delp_2021, Figure S8 | 1
KE 1542 | HepG2 | Mito Complexes, inhibition of c1-c3 | immediate | EC50 | 17µM | van der Stel 2020, Figure 4 + Table 2 | 1
KE 1542 | HepG2 | Mito Complexes, inhibition of c4 | immediate | 50% | >100 µM (borderline) | van der Stel 2020, Figure 4 + Table 2 | 1
KE 177 | LUHMES DoD3 | MitoStress OCR | immediate | 25% | 50 µM (single conc) | Delp_2021,Figure 8ABC | 2
KE 177 | LUHMES DoD3 | MitoStress OCR | immediate | 25% | 50 µM (single conc) partial effect | ENV/JM/MONO(2020)23 Bennekou, Fig 5.4 / Annex 1.2 | 3
KE 177 | LUHMES DoD3 | ATP content | DoD2 – DoD3 (24h) | EC25 | >50 µM | Delp_2021, Fig S7 + Figure 4 |
KE 177 | SH-SY5Y DoD7 | MMP (rhodamine123) | DoD6 – DoD7 (24 h) | EC25 | 3 µM | Delp_2021, Figure 7 ENV/JM/MONO(2020)23 Bennekou, Fig 5.6 / Annex 1.6 |
KE 177 | SH-SY5Y DoD8 | ATP content | DoD3+DoD6 until DoD8 (120 h) | EC50 | 10 µM (borderline) | Bennekou, Fig 5.11 |
1Permeabilized cells.
2Only n=2
3No indication on the number of biological replicates.
Picoxystrobin
KE1542: Three studies conducted in two cell lines (HepG2, LUHMES) measured inhibition of c3 immediately after treatment of cells with picoxystrobin. Effective concentrations were in the range of 4– 50 µM. Of note, these experiments were conducted in permeabilized cells.
KE177: In intact LUHMES cells, 50 µM picoxystrobin lead to an immediate reduction in OCR by about 80% (relative to the solvent control) (Delp 2021, Bennekou 2020), whereby the number of independent biological replicates in each study was unclear. ATP content was only borderline affected after treatment for 24 h with 50 µM picoxystrobin (Delp 2021).
In differentiated SH-SY5Y cells, treatment with picoxystrobin impacted the mitochondrial potential, as measured with the rhodamine123 dye (EC25 = 2 µM) (Delp 2021, Bennekou 2020). When exposed for 120 h, ATP levels were decreased by about 50% at 5 µM (Bennekou 2020).
KE | cell type | assay | exposure | effect level | effect conc | reference | notes
KE 1542 | LUHMES (proliferating) | Mito Complexes, inhibition of c1-c3 | immediate | 25% | 50 µM (single conc) | Delp_2019, Suppl. Item 5 | 1
KE 1542 | LUHMES (proliferating) | Mito Complexes, inhibition of c1-c3 | immediate | 25% | 50 µM (single conc) | Delp_2021, Figure S8 | 1
KE 1542 | HepG2 | Mito Complexes, inhibition of c1-c3 | immediate | EC50 | 0,4 µM | van der Stel 2020, Figure 4 + Table 2 | 1
KE 177 | LUHMES DoD3 | MitoStress OCR | immediate | 25% | 20 µM (single conc) | Delp_2021,Figure 8B | 2
KE 177 | LUHMES DoD3 | MitoStress OCR | immediate | 25% | 20 µM (single conc) | ENV/JM/MONO(2020)23 Bennekou, Fig 5.4 / Annex 1.2 | 3
KE 177 | LUHMES DoD3 | ATP content | DoD2 – DoD3 (24h) | EC25 | 13 µM | Delp_2021, Fig S7 + Figure 4 |
KE 177 | SH-SY5Y DoD7 | MMP (rhodamine123) | DoD6 – DoD7 (24 h) | EC25 | 0,31 µM | Delp_2021, Figure 7 ENV/JM/MONO(2020)23 Bennekou, Fig 5.6 / Annex 1.6 |
KE 177 | SH-SY5Y DoD8 | ATP content | DoD3+DoD6 until DoD8 (120 h) | EC50 | 1 µM | Bennekou, Fig 5.11 |
1Permeabilized cells.
2Only n=2
3No indication on the number of biological replicates.
Pyraclostrobin
KE1542: Three studies conducted in two cell lines (HepG2, LUHMES) measured inhibition of c3 immediately after treatment of cells with pyraclosrobin. HepG2 cells were affected at 0.4 µM pyraclostrobin. Experiments in proliferating LUHMES cells were only conducted at a single concentration; at 50 µM c3 was inhibited. Of note, these experiments were conducted in permeabilized cells.
KE177: In intact LUHMES cells, 20 µM pyraclostrobin lead to an immediate reduction in OCR by about 90% (relative to the solvent control) (Delp 2021, Bennekou 2020), whereby the number of independent biological replicates in each study was unclear. After 24 h of treatment, ATP content was affected at concentrations starting from 13 µM.
In differentiated SH-SY5Y cells, treatment with pyraclostrobin impacted the mitochondrial potential, as measured with the rhodamine123 dye (EC25 = 0,31 µM) (Delp 2021, Bennekou 2020). When exposed for 120 h, ATP levels were decreased by about 50% at 1 µM (Bennekou 2020).
KE | cell type | assay | exposure | effect level | effect conc | reference | notes
KE 1542 | LUHMES (proliferating) | Mito Complexes, inhibition of c1-c3 | immediate | 25% | 50 µM (single conc) | Delp_2019, Suppl. Item 5 | 1
KE 1542 | LUHMES (proliferating) | Mito Complexes, inhibition of c1-c3 | immediate | 25% | 50 µM (single conc) | Delp_2021, Figure S8 | 1
KE 1542 | HepG2 | Mito Complexes, inhibition of c1-c3 | immediate | EC50 | 0,4 µM | van der Stel 2020, Figure 4 + Table 2 | 1
KE 177 | LUHMES DoD3 | MitoStress OCR | immediate | 25% | 20 µM (single conc) | Delp_2021,Figure 8B | 2
KE 177 | LUHMES DoD3 | MitoStress OCR | immediate | 25% | 20 µM (single conc) | ENV/JM/MONO(2020)23 Bennekou, Fig 5.4 / Annex 1.2 | 3
KE 177 | LUHMES DoD3 | ATP content | DoD2 – DoD3 (24h) | EC25 | 13 µM | Delp_2021, Fig S7 + Figure 4 |
KE 177 | SH-SY5Y DoD7 | MMP (rhodamine123) | DoD6 – DoD7 (24 h) | EC25 | 0,31 µM | Delp_2021, Figure 7 ENV/JM/MONO(2020)23 Bennekou, Fig 5.6 / Annex 1.6 |
KE 177 | SH-SY5Y DoD8 | ATP content | DoD3+DoD6 until DoD8 (120 h) | EC50 | 1 µM | Bennekou, Fig 5.11 |
Additional literature
KE 177 | Primary cortical neurons | MMP (rhodamine123) | DoD 7 (24h) | EC50 | 5 µM | Regueiro et al. 2015 Text dx.doi.org/10.1016/j.envres.2015.03.013 |
1Permeabilized cells.
2Only n=2
3No indication on the number of biological replicate

Uncertainties and inconsistencies:
Uncertainties and inconsistencies table
Uncertainty | Impact | Reason
KE 1542 measured in permeabilised cells | | Permeabilisation provides direct access for the tested compounds and substrates to the mitochondria and respiratory chain components. The physicochemical properties of the tested compound may reduce its ability to permeate the plasma membrane of intact cells, thus reducing or preventing its uptake which could affect the concentration and the time required to impact the downstream KEs.
Lack of data in galactose condition | High | In vitro cell models in general are characterized by an unphysiological reliance on glycolysis. In the presence of glucose any KE is influenced by the contribution of oxidative phosphorylation in addition to glycolisis to meet the cellular need for ATP. Thus, the KEs are influenced by the glycolisis rate. Glucose concentrations in culture medium higher than the physiological level enhances cellular resistance to mitochondrial dysfunction. Application of galactose instead of glucose in the medium allows a shift towards mitochondrial ATP generation. Even under these conditions, glycolysis significantly contributes to ATP production.
Use of HepG2 concentration response curves related to the measurement of oxygen consumption upon inhibition of cIII as a surrogate to represent inhibition of cIII in LUHMES cells, due to the lack of concentration response data for LUHMES cells | Low | It is assumed that since the exposure is acute and in permeabilized cells, the test chemical would have immediate access to the mitochondria. Other mechanisms such as transport into the cells, ADME considerations or an indirect effect via other signaling pathways were considered negligible under these assay conditions. It should be noted that OCR was measured in the presence of glucose, which introduces an influence from the glycolitic rate. This factor may differ between hepatocytes and neurons.
no concentration-response data for OCR in LUHMES | High | Increase the uncertainty in the concordance concentration response relationship across the KEs
Methodological limits | Medium-low | •For some assays and chemicals, only two biological replicates were performed (instead of 3), therefore results should be considered with caution. •In certain studies (i.e., Bennekou 2020), concentration-response data were sometimes “re-normalized”. For many assays, results are normalized to an untreated control, which is set at 100%. But if the results of low concentrations of the solvent chemical are not sufficiently close to 100%, it is assumed that the solvent control was measured imprecise and the curve is re-normalized (i.e., shifted) to reach a 100%. In this situation, some information about the variability in the assay is lost. •Different assays have a different effect concentration (i.e. EC25 and EC50). Occasionally, also the same assay can have different effect levels depending on the publication, which reduces overall comparability. However, in most cases the EC25 and EC50 are within a factor of 3 of each other, thus limiting the uncertainty.

Known modulating factors:
Modulating Factor (MF) | MF Specification | Effect(s) on the KER | Reference(s)
Paraoxonase 2 | Antioxidant enzyme | Prevents mitochondrial dysfunction | Altenhöfer et al., 2010; Devarajan et al., 2011
Mitochondrial Cu superoxide dismutase | Antioxidant enzyme | Prevents mitochondrial dysfunction | Okado-Matsumoto and Fridovich, 2001
Mitochondrial Zn superoxide dismutase | Antioxidant enzyme | Prevents mitochondrial dysfunction | Okado-Matsumoto and Fridovich, 2001
Paraoxonase 2 (PON2), a member of the paraoxonase gene family, has been identified as a key intracellular antioxidant enzyme, playing a role in preserving mitochondrial function and integrity. It is broadly expressed across tissues and predominantly localized to the inner mitochondrial membrane (IMM) (Devarajan et al., 2011) where it prevents generation of superoxide (O₂⁻•) (Altenhöfer et al., 2010). Both studies highlight PON2’s involvement in regulating the ETC, particularly complexes I and III. Evidence suggests that PON2 interacts with coenzyme Q10 (CoQ10), stabilizing it and thereby preventing the formation of ubisemiquinone, which contributes to reactive oxygen species (ROS) production. Supporting this mechanism, Devarajan et al. (2011) observed elevated mitochondrial superoxide (O₂⁻•) levels in the liver and peritoneal macrophages of PON2-deficient mice administered an atherogenic diet. In contrast, overexpression of PON2 in HeLa cells or in isolated mitochondria, significantly lower O₂⁻• induced by antimycin in the mitochondria (Altenhöfer et al., 2010; Devarajan et al., 2011). Antimycin is a well-established inhibitor of complex III within the mitochondrial electron transport chain (ETC). By obstructing electron transfer at this site, it leads to the accumulation of ubisemiquinone—a reactive intermediate capable of donating electrons to molecular oxygen, thereby generating superoxide (O₂⁻•). This confirms that PON2 suppresses O₂⁻• generation at complex III (Altenhöfer et al., 2010; Devarajan et al., 2011). Notably, however, PON2 neither neutralises O₂⁻• once formed nor influences superoxide dismutase (SOD) activity (Altenhöfer et al., 2010). Instead, its protective effect is due to its ability to prevent O₂⁻• production, which is probably achieved by modulating CoQ10 prior to electron leakage.
Other antioxidant enzymes that protect mitochondria include Cu superoxide dismutase (CuSOD) and ZnSOD, which are found in both the cytoplasm and the intermembrane space, as well as MnSOD, which is found in the matrix and on the inner membrane (Okado-Matsumoto and Fridovich, 2001).

Quantitative understanding:
The quantitative understanding of the KERs was gained by modelling the KERs within the qAOP framework and methods that were developed in Tebby et al., (2022). Data and uncertainties are reported in "quantitative understanding" section of AOP 587 (cIII inhibitors).

Response-response relationship:
An overview of these data across AOPs and KEs, summarising the percentage effect on each KE, is presented in the “Evidence assessment” section of AOP 587 (cIII inhibitors).

Time scale:
The KER becomes active within seconds when OCR is considered a sign of mitochondrial dysfunction, and changes in MMP can be detected within minutes.

Taxonomic applicability:
There are no sex or age restiction for the applicability of this KER and mitochondrial are essential for most of eukariotyc cells.
Taxonomic - The catalytic core of cIII (cytochrome b, cytochrome c₁, and the iron-sulfur protein) is structurally and functionally conserved across species (Xia et al. 2013). This KER is plausibly applicable across vertebrates and invertebrates with supporting data from experimental models and human cells. Complex III inhibitors (e.g. antimycin A, pyraclostrobin, azoxystrobin, picoxystrobin) impair key mitochondrial processes, including oxygen consumption, ATP synthesis, and membrane potential, through conserved mechanisms targeting the electron transport chain. These effects are observed in both invertebrates e.g., worms (Nicodemo et al. 2018; Zhao et al., 2025), honey bees (Martinović-Weigelt et al 2024; Nicodemo et al., 2020), Dictyostelium discoideum (Downs et al. 2021) and vertebrates e.g., zebrafish embryos (Li et al. 2021; Yang et al., 2020; Kumar et al. 2020 ), suggesting that mitochondrial dysfunction is not species-specific but rather a generalizable outcome of complex III inhibition. The consistency of endpoints such as reduced oxygen consumption rate (OCR), increased reactive oxygen species (ROS), and altered bioenergetic parameters across studies supports the taxonomic applicability of these inhibitors.
Sex/Life stages - This KER is plausibly applicable to both sexes and any life stage. However, sex differences have been observed in oxidative stress generation, which is one of the consequences of mitochondrial dysfunction due to cIII inhibition. For example, using high content respirometry in tissue homogenates from control mice, Khalifa et al. found that female brain exhibited enhanced respiration and higher reserve capacity associated with lower hydrogen peroxide production (Khalifa et al, 2017).

References:
Altenhöfer S, Witte I, Teiber JF, Wilgenbus P, Pautz A, Li H, Daiber A, Witan H, Clement AM, Förstermann U, Horke S. One enzyme, two functions: PON2 prevents mitochondrial superoxide formation and apoptosis independent from its lactonase activity. J Biol Chem. 2010 Aug 6;285(32):24398-403. doi: 10.1074/jbc.M110.118604. Epub 2010 Jun 8. PMID: 20530481; PMCID: PMC2915675.
Banerjee R, Purhonen J, Kallijärvi J. The mitochondrial coenzyme Q junction and complex III: biochemistry and pathophysiology. FEBS J. 2022 Nov;289(22):6936-6958. doi: 10.1111/febs.16164. Epub 2021 Aug 30. PMID: 34428349.
Bennekou, S. H., van der Stel, W., Carta, G., Eakins, J., Delp, J., Forsby, A., Kamp, H., Gardner, I., Zdradil, B., Pastor, M., Gomes, J. C., White, A., Steger-Hartmann, T., Danen, E. H. J., Leist, M., Walker, P., Jennings, P., & van de Water, B. (2020).ENV/JM/MONO(2020)23 Case study on the use of integrated approaches to testing and assessment for mitochondrial complex-iii-mediated neurotoxicity of azoxystrobin - read-across to other strobilurins: Series on testing and assessment no. 327. Organisation for Economic Co-operation and Development.
Bir A, Sen O, Anand S, Khemka VK, Banerjee P, Cappai R, Sahoo A, Chakrabarti S. α-Synuclein-induced mitochondrial dysfunction in isolated preparation and intact cells: implications in the pathogenesis of Parkinson's disease. J Neurochem. 2014 Dec;131(6):868-77. doi: 10.1111/jnc.12966. Epub 2014 Nov 18. PMID: 25319443.
Bottani E, Cerutti R, Harbour ME, Ravaglia S, Dogan SA, Giordano C, Fearnley IM, D'Amati G, Viscomi C, Fernandez-Vizarra E, Zeviani M. TTC19 Plays a Husbandry Role on UQCRFS1 Turnover in the Biogenesis of Mitochondrial Respiratory Complex III. Mol Cell. 2017 Jul 6;67(1):96-105.e4. doi: 10.1016/j.molcel.2017.06.001. Epub 2017 Jun 29. PMID: 28673544.
Crofts AR. The cytochrome bc1 complex: function in the context of structure. Annu Rev Physiol. 2004, 66:689-733. doi: 10.1146/annurev.physiol.66.032102.150251.
Crofts AR. The modified Q-cycle: A look back at its development and forward to a functional model. Biochim Biophys Acta Bioenerg. 2021, 1862:148417. doi: 10.1016/j.bbabio.2021.148417
Čunátová K and Fernández-Vizarra E. Pathological variants in nuclear genes causing mitochondrial complex III deficiency: An update. J Inherit Metab Dis. 2024 Nov;47(6):1278-1291. doi: 10.1002/jimd.12751
De Coo IF, Renier WO, Ruitenbeek W, Ter Laak HJ, Bakker M, Schägger H, Van Oost BA, Smeets HJ. A 4-base pair deletion in the mitochondrial cytochrome b gene associated with parkinsonism/MELAS overlap syndrome. Ann Neurol. 1999 Jan;45(1):130-3. doi: 10.1002/1531-8249(199901)45:1<130::aid-art21>3.3.co;2-q. PMID: 9894888.
Delp J, Cediel-Ulloa A, Suciu I, Kranaster P, van Vugt-Lussenburg BM, Munic Kos V, van der Stel W, Carta G, Bennekou SH, Jennings P, van de Water B, Forsby A, Leist M. Neurotoxicity and underlying cellular changes of 21 mitochondrial respiratory chain inhibitors. Arch Toxicol. 2021 Feb;95(2):591-615. doi: 10.1007/s00204-020-02970-5. Epub 2021 Jan 29. PMID: 33512557; PMCID: PMC7870626.
Delp J, Funke M, Rudolf F, Cediel A, Bennekou SH, van der Stel W, Carta G, Jennings P, Toma C, Gardner I, van de Water B, Forsby A, Leist M. Development of a neurotoxicity assay that is tuned to detect mitochondrial toxicants. Arch Toxicol. 2019 Jun;93(6):1585-1608. doi: 10.1007/s00204-019-02473-y. Epub 2019 Jun 12. PMID: 31190196.
Devarajan A, Bourquard N, Hama S, Navab M, Grijalva VR, Morvardi S, Clarke CF, Vergnes L, Reue K, Teiber JF, Reddy ST. Paraoxonase 2 deficiency alters mitochondrial function and exacerbates the development of atherosclerosis. Antioxid Redox Signal. 2011 Feb 1;14(3):341-51. doi: 10.1089/ars.2010.3430. Epub 2010 Sep 6. PMID: 20578959; PMCID: PMC3011913.
Downs E, Bottrell AD, Naylor K. Identifying the Effects of Reactive Oxygen Species on Mitochondrial Dynamics and Cytoskeleton Stability in Dictyostelium discoideum. Cells. 2021; 10(8):2147. https://doi.org/10.3390/cells10082147
EFSA Panel on Plant Protection Products and their residues (PPR); Ockleford C, Adriaanse P, Berny P, Brock T, Duquesne S, Grilli S, Hernandez-Jerez AF, Bennekou SH, Klein M, Kuhl T, Laskowski R, Machera K, Pelkonen O, Pieper S, Smith R, Stemmer M, Sundh I, Teodorovic I, Tiktak A, Topping CJ, Wolterink G, Angeli K, Fritsche E, Hernandez-Jerez AF, Leist M, Mantovani A, Menendez P, Pelkonen O, Price A, Viviani B, Chiusolo A, Ruffo F, Terron A, Bennekou SH. Investigation into experimental toxicological properties of plant protection products having a potential link to Parkinson's disease and childhood leukaemia. EFSA J. 2017 Mar 16;15(3):e04691. doi: 10.2903/j.efsa.2017.4691. PMID: 32625422; PMCID: PMC7233269.
Georgakopoulos ND, Wells G, Campanella M. The pharmacological regulation of cellular mitophagy. Nat Chem Biol. 2017 Jan 19;13(2):136-146. doi: 10.1038/nchembio.2287.
Khalifa ARM, Abdel-Rahman EA, Mahmoud AM, Ali MH, Noureldin M, Saber SH, Mohsen M, Ali SS. Sex-specific differences in mitochondria biogenesis, morphology, respiratory function, and ROS homeostasis in young mouse heart and brain. Physiol Rep. 2017 Mar;5(6):e13125. doi: 10.14814/phy2.13125
Kilbride SM, Telford JE, Davey GP. Complex I Controls Mitochondrial and Plasma Membrane Potentials in Nerve Terminals. Neurochem Res. 2021 Jan;46(1):100-107. doi: 10.1007/s11064-020-02990-8. Epub 2020 Mar 4. PMID: 32130629.
Kumar N, Willis A, Satbhai K, Ramalingam L, Schmitt C, Moustaid-Moussa N, Crago J. Developmental toxicity in embryo-larval zebrafish (Danio rerio) exposed to strobilurin fungicides (azoxystrobin and pyraclostrobin). Chemosphere. 2020 Feb;241:124980. doi: 10.1016/j.chemosphere.2019.124980. Epub 2019 Sep 28. PMID: 31600620.
Li XY, Qin YJ, Wang Y, Huang T, Zhao YH, Wang XH, Martyniuk CJ, Yan B. Relative comparison of strobilurin fungicides at environmental levels: Focus on mitochondrial function and larval activity in early staged zebrafish (Danio rerio). Toxicology. 2021 Mar 30;452:152706. doi: 10.1016/j.tox.2021.152706. Epub 2021 Feb 3. PMID: 33548355.
Lin CH, Tsai PI, Lin HY, Hattori N, Funayama M, Jeon B, Sato K, Abe K, Mukai Y, Takahashi Y, Li Y, Nishioka K, Yoshino H, Daida K, Chen ML, Cheng J, Huang CY, Tzeng SR, Wu YS, Lai HJ, Tsai HH, Yen RF, Lee NC, Lo WC, Hung YC, Chan CC, Ke YC, Chao CC, Hsieh ST, Farrer M, Wu RM. Mitochondrial UQCRC1 mutations cause autosomal dominant parkinsonism with polyneuropathy. Brain. 2020 Dec 5;143(11):3352-3373. doi: 10.1093/brain/awaa279. PMID: 33141179; PMCID: PMC7719032.
Martinović-Weigelt D, Dang MA, Mord A, Goblirsch MJ. Assessment of Mitochondrial Function in the AmE-711 Honey Bee Cell Line: Boscalid and Pyraclostrobin Effects. Environ Toxicol Chem. 2024 May;43(5):976-987. doi: 10.1002/etc.5847. Epub 2024 Mar 15. PMID: 38488751.
Nicodemo D, Mingatto FE, Carvalho A, Bizerra PFV, Tavares MA, Balieira KVB, Bellini WC. Pyraclostrobin Impairs Energetic Mitochondrial Metabolism and Productive Performance of Silkworm (Lepidoptera: Bombycidae) Caterpillars. J Econ Entomol. 2018 May 28;111(3):1369-1375. doi: 10.1093/jee/toy060. PMID: 29534200.
Nicodemo D, Mingatto FE, De Jong D, Bizerra PFV, Tavares MA, Bellini WC, Vicente EF, de Carvalho A. Mitochondrial Respiratory Inhibition Promoted by Pyraclostrobin in Fungi is Also Observed in Honey Bees. Environ Toxicol Chem. 2020 May;39(6):1267-1272. doi: 10.1002/etc.4719. PMID: 32239770.
Okado-Matsumoto A, Fridovich I. Subcellular distribution of superoxide dismutases (SOD) in rat liver: Cu,Zn-SOD in mitochondria. J Biol Chem. 2001 Oct 19;276(42):38388-93. doi: 10.1074/jbc.M105395200. Epub 2001 Aug 15. PMID: 11507097.
Rana M, de Coo I, Diaz F, Smeets H, Moraes CT. An out-of-frame cytochrome b gene deletion from a patient with parkinsonism is associated with impaired complex III assembly and an increase in free radical production. Ann Neurol. 2000 Nov;48(5):774-81. PMID: 11079541.
Jorge Regueiro, Nair Olguín, Jesús Simal-Gándara, Cristina Suñol. Toxicity evaluation of new agricultural fungicides in primary cultured cortical neurons, Environmental Research, Volume 140, 2015, 37-44, https://doi.org/10.1016/j.envres.2015.03.013.
Rugolo M, Zanna C, Ghelli AM. Organization of the Respiratory Supercomplexes in Cells with Defective Complex III: Structural Features and Metabolic Consequences, Life 2021 Apr 17;11(4):351. doi: 10.3390/life11040351.
Tebby C, Gao W, Delp J, Carta G, van der Stel W, Leist M, Jennings P, van de Water B, Bois FY. A quantitative AOP of mitochondrial toxicity based on data from three cell lines. Toxicol In Vitro. 2022 Jun;81:105345. doi: 10.1016/j.tiv.2022.105345. Epub 2022 Mar 10. PMID: 35278637.
van der Stel W, Carta G, Eakins J, Darici S, Delp J, Forsby A, Bennekou SH, Gardner I, Leist M, Danen EHJ, Walker P, van de Water B, Jennings P. Correction to: Multiparametric assessment of mitochondrial respiratory inhibition in HepG2 and RPTEC/TERT1 cells using a panel of mitochondrial targeting agrochemicals. Arch Toxicol. 2020 Aug;94(8):2731-2732. doi: 10.1007/s00204-020-02849-5. Erratum for: Arch Toxicol. 2020 Aug;94(8):2707-2729. doi: 10.1007/s00204-020-02792-5. PMID: 32720191; PMCID: PMC7645484.
Van der Stel W, Carta G, Eakins J, Delp J, Suciu I, Forsby A, Cediel-Ulloa A, Attoff K, Troger F, Kamp H, Gardner I, Zdrazil B, Moné MJ, Ecker GF, Pastor M, Gómez-Tamayo JC, White A, Danen EHJ, Leist M, Walker P, Jennings P, Hougaard Bennekou S, Van de Water B. New approach methods (NAMs) supporting read-across: Two neurotoxicity AOP-based IATA case studies. ALTEX. 2021;38(4):615-635. doi: 10.14573/altex.2103051. Epub 2021 Jun 10. PMID: 34114044.
van der Stel W, Yang H, Vrijenhoek NG, Schimming JP, Callegaro G, Carta G, Darici S, Delp J, Forsby A, White A, le Dévédec S, Leist M, Jennings P, Beltman JB, van de Water B, Danen EHJ. Mapping the cellular response to electron transport chain inhibitors reveals selective signaling networks triggered by mitochondrial perturbation. Arch Toxicol. 2022 Jan;96(1):259-285. doi: 10.1007/s00204-021-03160-7. Epub 2021 Oct 13. PMID: 34642769; PMCID: PMC8748354.
Vidali S, Gerlini R, Thompson K, Urquhart JE, Meisterknecht J, Aguilar-Pimentel JA, Amarie OV, Becker L, Breen C, Calzada-Wack J, Chhabra NF, Cho YL, da Silva-Buttkus P, Feichtinger RG, Gampe K, Garrett L, Hoefig KP, Hölter SM, Jameson E, Klein-Rodewald T, Leuchtenberger S, Marschall S, Mayer-Kuckuk P, Miller G, Oestereicher MA, Pfannes K, Rathkolb B, Rozman J, Sanders C, Spielmann N, Stoeger C, Szibor M, Treise I, Walter JH, Wurst W, Mayr JA, Fuchs H, Gärtner U, Wittig I, Taylor RW, Newman WG, Prokisch H, Gailus-Durner V, Hrabě de Angelis M. Characterising a homozygous two-exon deletion in UQCRH: comparing human and mouse phenotypes. EMBO Mol Med. 2021 Dec 7;13(12):e14397. doi: 10.15252/emmm.202114397. Epub 2021 Nov 8. PMID: 34750991; PMCID: PMC8649870.
Xia D, Esser L, Tang WK, Zhou F, Zhou Y, Yu L, Yu CA. Structural analysis of cytochrome bc1 complexes: implications to the mechanism of function. Biochim Biophys Acta. 2013 Nov-Dec;1827(11-12):1278-94. doi: 10.1016/j.bbabio.2012.11.008. Epub 2012 Nov 29. PMID: 23201476; PMCID: PMC3593749.
Yang L, Huang T, Li R, Souders CL 2nd, Rheingold S, Tischuk C, Li N, Zhou B, Martyniuk CJ. Evaluation and comparison of the mitochondrial and developmental toxicity of three strobilurins in zebrafish embryo/larvae. Environ Pollut. 2021 Feb 1;270:116277. doi: 10.1016/j.envpol.2020.116277. Epub 2020 Dec 11. PMID: 33360065.
Zhao W, Wang K, Mu X, Jiang J, Yang Y, Wang C. Picoxystrobin causes mitochondrial dysfunction in earthworms by interfering with complex enzyme activity and binding to the electron carrier cytochrome c protein. Environ Pollut. 2025 Mar 1;368:125732. doi: 10.1016/j.envpol.2025.125732. Epub 2025 Jan 21. PMID: 39842493.